FSH-BI protein, human
Homo sapiens, Comparative Toxicogenomics Database, MeSH C484018

FSH-BI protein, human analog results in decreased expression of protein:
- FSHB (PMID 34871762)

Interactions in context:
- Copper promotes the reaction [[FSH-BI protein, human analog co-treated with FSHB protein] results in decreased expression of CYP19A1 mRNA] (PMID 34871762)
- [FSH-BI protein, human analog co-treated with FSHB protein] results in decreased expression of CYP19A1 mRNA (PMID 34871762)
- Copper promotes the reaction [FSH-BI protein, human analog inhibits the reaction [FSHB protein results in increased expression of FSHR mRNA]] (PMID 34871762)
- Copper promotes the reaction [FSH-BI protein, human analog inhibits the reaction [FSHB protein results in increased expression of FSHR protein]] (PMID 34871762)
- Copper promotes the reaction [FSH-BI protein, human analog results in decreased expression of FSHB protein] (PMID 34871762)
- FSH-BI protein, human analog inhibits the reaction [FSHB protein results in increased expression of FSHR mRNA] (PMID 34871762)
- FSH-BI protein, human analog inhibits the reaction [FSHB protein results in increased expression of FSHR protein] (PMID 34871762)

Effects on cell and tissue processes:
- Copper promotes the reaction [[[FSH-BI protein, human analog co-treated with FSHB protein] affects estrogen metabolic process] which results in decreased abundance of Estradiol], in Granulosa Cells (PMID 34871762)
- [FSH-BI protein, human analog co-treated with FSHB protein] affects estrogen metabolic process, in Granulosa Cells (PMID 34871762)
- [[FSH-BI protein, human analog co-treated with FSHB protein] affects estrogen metabolic process] which results in decreased abundance of Estradiol, in Granulosa Cells (PMID 34871762)
